Organism: Homo sapiens

Ligands in cell-cell communication lists:
CLCF1 (Cardiotrophin-like cytokine factor 1): listed by Qiao 2014

Receptor: MED16
Protein name: Mediator of RNA polymerase II transcription subunit 16